Organism: Mus musculus
Source: CORUM 5.0

Subunits:
- Cdh5
- Pard3

Complex: PAR-3-VE-cadherin complex, endothelial